UTP14C: pathway-derived functional interactions
Reactome functional interaction network. Organism: Homo sapiens.

- UTP14C is acted on by [expression control] FOXA2.